Pathway figure: Effect and activity regulation of NLRP3 inflammasome during the pathogenesis of NAFLD: PPARD agonist GW501516 activates PPARD through AMPK/ROS pathway, suppresses NLRP3 inflammasome activation, which ultimately alleviates NAFLD status
Paper: Involvement of Nucleotide-Binding Oligomerization Domain-Like Receptor Family Pyrin Domain Containing 3 Inflammasome in the Pathogenesis of Liver Diseases. Congjian Shi, et al. Front Cell Dev Biol. 2020;8:139. PMC7075939, F2
Text mining of the figure suggests these Homo sapiens genes: CD36, PPARA, PPARG, PPARD, PRKAG2, PRKAA1, PRKAA2, PRKAB1, PRKAB2, PRKAG1, PRKAG3, NFKB1, NFKB2, REL, RELA, RELB, NLRP3

Caption: Effect and activity regulation of NLRP3 inflammasome during the pathogenesis of NAFLD: PPAR-δ agonist GW501516 activates PPAR-δ through AMPK/ROS pathway, suppresses NLRP3 inflammasome activation, which ultimately alleviates NAFLD status. Danger factors like high fat and carbohydrate give rise to hepatocyte oxidative stress. This process generates excess ROS leading to the activation of NLRP3 inflammasome. Moreover, NF-κB signaling and ER stress also induce NLRP3 inflammasome activation. These influential factors ultimately aid the progression and pathogenesis of NAFLD. AMPK, AMP-activated protein kinase; ER, endoplasmic reticulum; NAFLD, non-alcoholic fatty liver disease; PPAR-δ, peroxisome proliferator-activated receptors-δ.
